2,4-dihydroxyhept-2-enedioate hydro-lyase
KEGG reaction R06897

[Equation]
2-Hydroxyhepta-2,4-dienedioate + H2O <=> 2,4-Dihydroxyhept-2-enedioate

[Compounds]
* H2O (C00001, H2O)
* 2-Hydroxyhepta-2,4-dienedioate (C05600, C7H8O5)
* 2,4-Dihydroxyhept-2-enedioate (C06201, C7H10O6)

[Substrate-product pairs]
* 2-Hydroxyhepta-2,4-dienedioate / 2,4-Dihydroxyhept-2-enedioate (RC01615)

[Pathways]
* Tyrosine metabolism (map00350)
* Metabolic pathways (map01100)

[Enzymes]
* (EC 4.2.1.-)

[Orthologs]
* 2-oxo-hept-3-ene-1,7-dioate hydratase (hpaH, K02509)

[Cross-references]
* RHEA: 42075
